EC 1.11.1.3: fatty-acid peroxidase

Reaction catalysed:
- hexadecanoate + 2 H2O2 + H(+) = pentadecanal + CO2 + 3 H2O
Comments:
- Acts on long-chain fatty acids from dodecanoic to octadecanoic acid.
Class: Oxidoreductases (EC 1.-.-.-) > Acting on a peroxide as acceptor (EC 1.11.-.-) > Peroxidases (EC 1.11.1.-)
Rhea reactions: hexadecanoate + 2 H2O2 + H(+) = pentadecanal + CO2 + 3 H2O (RHEA:23960)
